triphenylethylene
Chrysemys picta, Comparative Toxicogenomics Database, MeSH C037749

Interactions in context:
- triphenylethylene binds to and results in increased activity of ESR1 protein (PMID 33049310)
